Reaction class: P1b-P1b:O1c+*-*+X:O1c+O2b+O2b-O3b+O2b+O2b
KEGG reaction class RC00542 (atom-type changes at the reaction centre, the different atoms and the matched atoms)

Substrate-product pairs:
  Isoflurophate / Diisopropyl phosphate

Reactions:
  Isoflurophate + H2O <=> Diisopropyl phosphate + Hydrofluoric acid (R01533)
